Nilutamide Drug Metabolism (SMP0130745, PW132413)

Organism: Homo sapiens
Category: Metabolite Pathway / Metabolic

Description
Nilutamide is a drug that is not metabolized by the human body as determined by current research and biotransformer analysis. Nilutamide passes through the liver and is then excreted from the body mainly through the kidney.

Proteins
Solute carrier organic anion transporter family member 1B1 (SLCO1B1, Q9Y6L6)

Compounds and other labels in the diagram
Liver; Nilutamide

References
PMID 29126136, PMID 10358072, PMID 10601278, PMID 10644574